N-caffeoyldopamine
Mus musculus, Comparative Toxicogenomics Database, MeSH C506152

N-caffeoyldopamine results in decreased expression of protein:
- Selp (PMID 17319684)

Interactions in context:
- [N-caffeoyldopamine results in decreased activity of PTGS1 protein] which results in decreased abundance of Thromboxane B2 (PMID 17319684)
- [N-caffeoyldopamine results in decreased activity of PTGS2 protein] which results in decreased abundance of Thromboxane B2 (PMID 17319684)
